Organism: Homo sapiens
Type: enzyme
EC: 2.3.2.23
Location: Nucleus; Cytoplasm
General function: Involved in acid-amino acid ligase activity
Specific function: Catalyzes the covalent attachment of ubiquitin to other proteins (By similarity). Specific substrate for UBA6, not charged with ubiquitin by UBE1. May be involved in apoptosis regulation.
Domains: UQ_con (PF00179)

Reactions
Adenosine triphosphate + ubiquitin + protein lysine = Adenosine monophosphate + Pyrophosphate + protein N-ubiquityllysine (experimental data)

Associated metabolites
Adenosine monophosphate; Pyrophosphate; Adenosine triphosphate; Phosphate

Pathways
protein ubiquitination; Ubiquitin mediated proteolysis (map04120)

Gene Ontology
Biological process: apoptotic process
Cellular component: nucleus; cytoplasm
Function: small conjugating protein ligase activity; acid-amino acid ligase activity; ligase activity, forming carbon-nitrogen bonds; catalytic activity; ligase activity
Molecular function: ubiquitin-protein ligase activity; ATP binding
Process: metabolic process; regulation of protein metabolic process; post-translational protein modification; protein modification process; macromolecule modification; macromolecule metabolic process; regulation of macromolecule metabolic process; regulation of metabolic process; regulation of biological process; biological regulation

References
PMID 14702039, PMID 15489334, PMID 16625196, PMID 17974005, PMID 17597759, PMID 17160626, PMID 17464193

Protein: Ubiquitin-conjugating enzyme E2 Z (gene UBE2Z, UniProt Q9H832, HMDBP09310, locus 17q21.32); also called Uba6-specific E2 conjugating enzyme 1, Ubiquitin carrier protein Z, Ubiquitin-protein ligase Z, Use1